Ano3 (MGI:MGI:3613666)
Organism: Mus musculus
Type: Gene Ontology causal activity model

Annotated activities:
- Ano3 acts causally upstream of or within calcium activated galactosylceramide scrambling (occurs in fetal thymocyte) [direct assay: PMID 23532839]
- Ano3 acts causally upstream of or within calcium activated phosphatidylcholine scrambling (occurs in fetal thymocyte) [direct assay: PMID 23532839]
- Ano3 has not intracellularly calcium-gated chloride channel activity; occurs in fetal thymocyte [direct assay: PMID 23532839]
- Ano3 has not intracellularly calcium-gated chloride channel activity; occurs in experimentally modified cell in vitro [direct assay: PMID 23532839]
- Ano3 has phospholipid scramblase activity; occurs in experimentally modified cell in vitro [direct assay: PMID 23532839]
- Ano3 has phospholipid scramblase activity; occurs in fetal thymocyte [direct assay: PMID 23532839]